MRPS9 (SGD:S000000350)
Organism: Saccharomyces cerevisiae S288C
Type: Gene Ontology causal activity model

Annotated activities:
- MRPS9 acts in mitochondrial translation [curator inference: PMID 11278769]
- MRPS9 has structural constituent of ribosome [direct assay: PMID 11278769]
Other statements:
- MRPS9 (located in mitochondrion) [high throughput direct assay: PMID 16823961]
- MRPS9 (part of mitochondrial small ribosomal subunit) [direct assay: PMID 11278769]